Organism: Escherichia coli K-12 MG1655
Location: Cell inner membrane; Multi-pass membrane protein
General function: Involved in transporter activity
Specific function: Involved in the import of serine into the cell. May be required for phage C1 adsorption by interacting with drcB. May also be involved in ampicillin sensitivity

Gene Ontology
Component: cell part; integral to membrane; intrinsic to membrane; membrane part
Function: transporter activity
Process: establishment of localization; transport

References
PMID 11258796, PMID 11206551

Protein: Serine transporter (sdaC, Z4113, UniProt P0AAD7)